6 reactions in ModelSEED biochemistry, ordered through shared intermediates.

1. acetyl-CoA:2-oxoglutarate C-acetyltransferase (thioester-hydrolysing, carboxymethyl forming) (rxn00202): CoA + H+ + Homocitrate <=> H2O + Acetyl-CoA + 2-Oxoglutarate. EC 2.3.3.14, 4.1.3.21; dG'0 8.3 +/- 0.7 kcal/mol (eQuilibrator)
2. unnamed reaction (rxn41490): NifEN-M-cluster + NifDK <=> NifEN + NifDK-M-cluster
3. unnamed reaction (rxn46909): NifB-with-L-cluster + NifEN <=> H+ + NifEN-L-clutser + NifB
4. unnamed reaction (rxn44593): 2 4Fe-4S + NifB <=> H+ + NifB-with-K-cluster
5. unnamed reaction (rxn45743): 2 S-Adenosyl-L-methionine + H+ + Reduced-ferredoxins + Sulfurated-Sulfur-Acceptors + NifB-with-K-cluster <=> S-Adenosyl-homocysteine + L-Methionine + 5'-Deoxyadenosine + Oxidized-ferredoxins + Unsulfurated-Sulfur-Acceptors + NifB-with-L-cluster
6. unnamed reaction (rxn46311): ATP + Homocitrate + holo-NifQ + NifEN-L-clutser <=> H2O + ADP + Phosphate + NifEN-M-cluster + apo-NifQ

Name of this MetaCyc pathway: FeMo cofactor biosynthesis
Classes: Cofactor, Prosthetic Group, Electron Carrier, and Vitamin Biosynthesis